SMARCC2 (SWI/SNF related, matrix associated, actin dependent regulator of chromatin, subfamily c, member 2)
Signalling relations curated in SPIKE. Organism: Homo sapiens.

- Member of: SWI/SNF (complex); BAF (complex)
- Upstream: ATM activates (+) SMARCC2 by phosphorylation [Peng 2009, PMID 19525936]
- Upstream: ATR activates (+) SMARCC2 by phosphorylation [Peng 2009, PMID 19525936]
- Interacts with: MAP3K3 (Y2H) [PMID 14743216, 17145710]; POLR2C (IP) [PMID 16169070, 16713569]; PHYHIP (IP) [PMID 16169070, 16713569]; HDAC2 (Y2H) [PMID 17145710]; ARRB2 (IP) [PMID 16169070, 16713569]; RCOR1 (Y2H) [PMID 12192000, 17145710]; ACTL6A (Y2H) [PMID 17145710]; SMARCD1 (IP) [PMID 12917342, 16713569]; SMARCD3 (IP) [PMID 16713569]; ARID1A (Y2H) [PMID 17145710]; POLR2A (IP) [PMID 16713569]; REST (Y2H) [PMID 12192000, 17145710]; SMARCA2 (IP) [PMID 16713569]; HDAC1 (Y2H) [PMID 17145710]; SMARCB1 (IP) [PMID 16713569]; NOVA1 (IP) [PMID 16169070, 16713569]; RELB (Y2H) [PMID 14743216, 17145710]; PEX14 (IP) [PMID 16169070, 16713569]; GRB2 [PMID 17474147]; DBP [PMID 15140983]; ARID2 (Y2H) [PMID 17145710]; BAZ1B (IP) [PMID 16713569]; GBF1 (IP) [PMID 16713569]; ATXN1 (IP) [PMID 16713569]; SMARCA4 (IP) [PMID 16713569]
- Interacts with: ITSN1 (IP) [PMID 16169070, 16713569]